Acetyl-CoA biosynthesis in Pseudomonas aeruginosa (strain LESB58)

Class: Metabolic intermediate biosynthesis

Sub-pathway: acetyl-CoA from acetate
Step 1 of 2: Acetate kinase, gene ackA (PLES_44821), UniProt B7UYA0, EC 2.7.2.1
  acetate + ATP = acetyl phosphate + ADP [RHEA:11352]
  Cofactors: Mg(2+), Mn(2+)
  Location: Cytoplasm
  Evidence for the pathway: by sequence model
